Relations of Homo sapiens LINC01928 in Comparative Toxicogenomics Database, through Pathway Commons

LINC01928 is affected by benzo[a]pyrene [PMID 30157460].